MNXR170485: L-carnitine,NADPH:oxygen oxidoreductase (trimethylamine-forming)

Reaction: trimethylamine (MNXM1094294) + (3R)-3-hydroxy-4-oxobutanoate (MNXM148316) + NADP(+) (MNXM5) + H2O (WATER) = (R)-carnitine (MNXM1105737) + H(+) (MNXM1) + O2 (MNXM735438) + NADPH (MNXM738702)
Mass and charge balanced.
Compounds:
- trimethylamine (MNXM1094294; chebi:58389), C3H10N, charge 1, SMILES C[NH+](C)C
- (3R)-3-hydroxy-4-oxobutanoate (MNXM148316; chebi:138809), C4H5O4, charge -1, SMILES O=C[C@H](O)CC(=O)[O-]
- NADP(+) (MNXM5; chebi:58349), C21H25N7O17P3, charge -3, SMILES NC(=O)C1=CC=C[N+]([C@@H]2O[C@H](COP(=O)([O-])OP(=O)([O-])OC[C@H]3O[C@@H](N4C=NC5=C4N=CN=C5N)[C@H](OP(=O)([O-])[O-])[C@@H]3O)[C@@H](O)[C@H]2O)=C1
- H2O (WATER; mnx:WATER), H2O, charge 0, SMILES [H]O[H]
- (R)-carnitine (MNXM1105737; chebi:16347), C7H15NO3, charge 0, SMILES C[N+](C)(C)C[C@H](O)CC(=O)[O-]
- H(+) (MNXM1; mnx:PROTON), H, charge 1, SMILES [H+]
- O2 (MNXM735438; chebi:15379), O2, charge 0, SMILES O=O
- NADPH (MNXM738702; chebi:57783), C21H26N7O17P3, charge -4, SMILES NC(=O)C1=CN([C@@H]2O[C@H](COP(=O)([O-])OP(=O)([O-])OC[C@H]3O[C@@H](N4C=NC5=C4N=CN=C5N)[C@H](OP(=O)([O-])[O-])[C@@H]3O)[C@@H](O)[C@H]2O)C=CC1
EC numbers: 1.14.13.239 (carnitine monooxygenase)

The same reaction in each source database:
- KEGG R11911 (L-carnitine,NADPH:oxygen oxidoreductase (trimethylamine-forming)): L-Carnitine + NADPH + H+ + Oxygen <=> (3R)-3-Hydroxy-4-oxobutanoate + Trimethylamine + NADP+ + H2O
- Rhea 55368: (R)-carnitine + NADPH + O2 + H(+) = (3R)-3-hydroxy-4-oxobutanoate + trimethylamine + NADP(+) + H2O
- ModelSEED rxn37257 (RXN-5921.c.metaexp.CARNITINE_NADP_NADPH): NADPH + O2 + H+ + Carnitine = H2O + NADP + (CH3)3N + D,L-malic semialdehyde
